6-sulfo-D-quinovose,FMNH2:oxygen oxidoreductase
KEGG reaction R13017

Equation:
Sulfoquinovose + Reduced FMN + Oxygen <=> 6-Dehydro-D-glucose + FMN + Sulfite + H2O

Compounds:
- H2O (C00001, H2O)
- Oxygen (C00007, O2)
- FMN (C00061, C17H21N4O9P)
- Sulfite (C00094, H2SO3)
- Reduced FMN (C01847, C17H23N4O9P)
- Sulfoquinovose (C20829, C6H12O8S)
- 6-Dehydro-D-glucose (C22508, C6H10O6)

Substrate-product pairs:
- Sulfoquinovose / 6-Dehydro-D-glucose (RC03604)

Enzymes:
- sulfoquinovose monooxygenase (EC 1.14.14.181)

Cross-references:
- RHEA: 70778
